# [3H]histamine
Type: synthetic organic

Targets:
H3 receptor [HRH3] (agonist, full agonist; pKd 8.0; human; PMID 11179434, 11179435)
H4 receptor [Hrh4] (agonist, full agonist; pKd 6.9; rat; PMID 11561071)
H4 receptor [Hrh4] (agonist, full agonist; pKd 7.4; mouse; PMID 11561071)
H4 receptor [HRH4] (agonist, full agonist; pKd 7.4-8.4; human; PMID 11179434, 11179435, 11561071, 11181941, 10973974, 16432504)